Organism: Bos taurus
Type: enzyme
EC: 2.7.7.19
General function: Involved in ATP binding
Specific function: Polymerase that creates the 3'-poly(A) tail of mRNA's. Also required for the endoribonucleolytic cleavage reaction at some polyadenylation sites. May acquire specificity through interaction with a cleavage and polyadenylation specificity factor (CPSF) at its C-terminus.

## Associated metabolites
Pyrophosphate

Protein: Poly(A) polymerase alpha (gene PAPOLA, UniProt P25500, BMDBP01115)